Causal activity model. Organism: Danio rerio.

1. activity of tmem18 [mutant phenotype: PMID 33086065]
   is causally upstream of or within fat cell differentiation [mutant phenotype: PMID 33086065]

Gene products: tmem18

Model: enabled by tmem18 Drer